Pathway figure: Hypothetical concept for the dysregulation of lung epithelial ion and fluid transport by SARS-CoV-2
Paper: SARS-CoV-2 may hijack GPCR signaling pathways to dysregulate lung ion and fluid transport. Reem Abdel Hameid, et al. Am J Physiol Lung Cell Mol Physiol. 2021 Mar 1;320(3):L430-L435. PMC7938641, F1
Candidate Homo sapiens genes, from OCR of the figure and alias matching: ADO, TRPV4, CFTR, ACE2, NHERF1
Candidate Mus musculus genes, from OCR of the figure and alias matching: Ado, Trpv4, Cftr, Ace2, Nherf1, ac

Caption: Hypothetical concept for the dysregulation of lung epithelial ion and fluid transport by SARS-CoV-2. SARS-CoV-2 binds to ACE2, is endocytosed into the cell, and uses the host cellular machinery for RNA replication and translation resulting in the production of viral proteins. These viral proteins may potentially interact with G proteins, triggering the classic GPCR pathway and activating CFTR. Activation of CFTR in turn can inhibit ENaC. Secondary mediators may in parallel or alternatively activate GPCRs from the outside (, ). For example, ATP may serve as secondary mediator and engage A1AR [(green arrow) which in turn stimulates CFTR; activation of CFTR in turn can inhibit ENaC]. UTP can engage P2Y6R (blue arrow) and inhibit amiloride sensitive ion transport via ENaC. In addition, UTP can lead to purinergic-mediated calcium mobilization from intracellular stores, which may combine with the influx of calcium via TRPV4 (acting as a mechano- and/or chemosensor) to increase intracellular calcium levels that can in turn activate CFTR; this activation of CFTR can cause chloride and fluid secretion, and inhibition of sodium reabsorption via ENaC (ENaC is not depicted in the left side of the figure). The potential link between TRPV4 and CFTR () could involve a Ca2+-dependent activation of adenylyl cyclase and the classical PKA pathway, whereas tyrosine phosphorylation can cause PKA-independent CFTR activation (–). NHERF1 anchors CFTR (via ezrin, not shown) to the actin cytoskeleton. Increased levels of cAMP allow PKA and EPAC1 to promote opening and stabilization of CFTR at the plasma membrane (), again causing chloride and fluid secretion. ACE2, angiotensin converting enzyme 2; cAMP, cyclic AMP; CFTR, cystic fibrosis transmembrane conductance regulator; ENaC, epithelial Na+ channel; EPAC1, exchange protein directly activated by cAMP; ER, endoplasmic reticulum; GPCR, G protein coupled-receptor; NHERF1, Na+/H+-exchanger regulatory factor isoform 1; PDZ, postsynaptic density-95 discs large, zona occludens-1 (PDZ) domain-containing protein; PKA, protein kinase A; SARS-CoV-2, severe acute respiratory syndrome coronavirus 2; TRPV4, transient receptor potential vanilloid 4.
